One lipid class (a kind of 1-O-alkylglycero-3-phospho-L-serine), from SwissLipids.
SMILES: [NH3+][C@@H](COP([O-])(=O)OC[C@H](O)CO[*])C([O-])=O

Name of this entry: 1-O-alkyl-sn-glycero-3-phospho-L-serine.